SBML model, repository LucaSforza/apricopt-sbml2sim: Developmental Lineage of Mammary Stem Cells

Organism: Homo sapiens
Publication: PMID 22426022, PMID 38289401, PMID 18940734, PMID 25117682, PMID 33085328, PMID 34295896, PMID 17785410, PMID 33082117, PMID 18371393, PMID 15300011, PMID 17873348, PMID 11782400, PMID 27796946, PMID 38427729, PMID 25482617, PMID 28135720, PMID 16397499, PMID 16395311, PMID 22809143, PMID 17420292, PMID 24888586, PMID 33191272
Annotated as: Reactome R-HSA-9938206

During embryonic development in mammals, mammary stem cells (MaSCs) are derived from embryonic non-neural surface ectoderm (Nakanoh et al. 2024, reviewed in Donovan and Cascella 2022). Embryonic ectodermal cells first produce epithelial cells of the mammary ridge in humans, which likely correspond to epithelial cells of the mammary placode in mice. However, as intermediary cell states during human mammary gland development have not been immunohistochemically characterized, and as direct extrapolation from findings in mouse may not be justified (reviewed in Gusterson and Stein 2012), only non-neural surface ectoderm cells and MaSCs have been included in this lineage and the intermediary states will be included as the data becomes available.MaSCs have been studied in detail in mouse development, and have been much less characterized in humans. In the mouse, MaSCs are defined as those cells that are able to generate a functional mammary gland when transplanted in vivo (Shackleton et al. 2006; Stingl et al. 2006), but there is evidence that expression of certain markers in mouse MaSCs changes during different stages of mammary gland morphogenesis e.g. during pregnancy (Desgrosellier et al. 2014). Most data available on human MaSCs is derived from adult stem-like cells in human mammary glands that are able to differentiate in vitro into both myoepithelial and ductal (luminal) epithelial cells and thus are also known as mammary bipotent progenitors (MBiPs). It is uncertain how much these adult human MaSCs/MBiPs differ from embryonic and fetal MaSCs. Multiple reports agree on MaSCs residing within the basal epithelial cell subpopulation in both humans and mice, but the definitive list of markers that can be used to isolate pure MaSCs from within the basal epithelial subset has not been defined (reviewed in Phillips and Kuperwasser 2014).Mouse MaSCs are first apparent in mammary placodes. Lef1 (Lymphoid Enhancer Binding Factor 1) is a transcription factor that binds to beta-catenin (Ctnnb1) after activation by Wnt/β-catenin signaling. The Lef1:Ctnnb1 complex plays a critical role in controlling the transcription of genes involved in mouse mammary placode formation by driving epithelial cell proliferation and differentiation during the early stages of mammary gland development (reviewed in Lindvall et al. 2007). WNT ligand Wnt10b plays an important role in the embryonic stages of mouse mammary gland development, including placode and bud formation (reviewed in Watson and Khaled 2020, Slepicka et al. 2021). Besides Wnt10b, Wnt6 and Wnt10a are also implicated in mouse mammary bud formation (reviewed in McNally and Stein 2017). Wnt4 plays a role in mouse mammary gland development during puberty and pregnancy (reviewed in Slepicka et al. 2021). Wnt4 expression is regulated by progesterone, as it is expressed in progesterone receptor-positive cells (reviewed in Tanos et al. 2012), and it acts as a paracrine mediator of progesterone signaling in the mammary gland (reviewed in McNally and Stein 2017). FGF signaling also plays a role in mammary placode formation, in particular Fgf10-mediated activation of Fgfr2b (reviewed in Mailleux et al. 2002, McNally and Stein 2017), but the FGF receptor Fgfr1 and ligands Fgf4, Fgf8, Fgf7, and Fgf17 are also expressed in the developing placode (reviewed in McNally and Stein 2017). Other signaling pathways studied in mouse that contribute to development of mammary glands and maintenance and differentiation of MaSC include Hedgehog signaling (reviewed in Lewis and Veltmaat 2004), NOTCH signaling (Bouras et al. 2008, reviewed in Edwards and Brennan 2021), and estrogen and progesterone signaling (Feng et al. 2007, reviewed in Tanos et al. 2012). The involvement of FGF10 in generation and maintenance of MaSCs appears to be conserved in humans (Qu et al. 2017, Ortiz et al. 2024).In normal adult human breast epithelium, mammary stem cells are rare and are located in the ductal part of terminal ductal lobular units (Villadsen et al. 2007; Ginestier et al. 2007).Recent studies indicate that the MaSC/MBiP cell population is heterogeneous, and it is likely that both early and late MaSCs exist with not completely overlapping sets of markers (Scheele et al. 2017, reviewed in Visvader and Stingl 2014 and Slepicka et al. 2021).

Compartments: extracellular region GO:0005576

Species
- FGF10 [extracellular region]: symbol species_189869; UniProt O15520 FGF10; Reactome R-HSA-189869; Reactome R-MMU-189869; Reactome R-RNO-189869; Reactome R-CFA-189869; Reactome R-BTA-189869; Reactome R-SSC-189869; Reactome R-DRE-189869. Derived from a Reactome EntityWithAccessionedSequence. This is a protein
- mammary stem cell: symbol species_9925889; initial 0; Reactome R-HSA-9925889. Derived from a Reactome Cell. Not available
- embryonic non-neural surface ectoderm cell: symbol species_9925883; Reactome R-HSA-9925883. Derived from a Reactome Cell. Not available
- Average of species_189869: symbol avg_species_189869; initial 0
- Average of species_9925883: symbol avg_species_9925883; initial 0
- Average of species_9925889: symbol avg_species_9925889; initial 0

Reactions
1. Embryonic ectoderm cell produces mammary stem cell: embryonic non-neural surface ectoderm cell => mammary stem cell
   stimulator: FGF10 [extracellular region]
   rate = species_189869^10 / (k_activator_modifierspeciesreference_9925817_positiveregulator_189869^10 + species_189869^10) * k_forcat_reaction_9925817 * species_9925883
   Reactome R-HSA-9925817, PMID 11519870, PMID 24162158, PMID 24124521, PMID 28132888, PMID 38289401, PMID 11599044
   This cell development step describes how mammary stem cells (MaSCs) originate from embryonic non-neural surface ectoderm cells.Embryonic ectodermal cells first produce epithelial cells of the mammary ridge in humans, which likely correspond to epithelial cells of the mammary placode in mice. However, as the cells of the mammary ridge, which appear during gestational weeks GW6 and GW7, have not been immunohistochemically characterized in humans and as direct extrapolation from findings in mouse mammary placodes may not be justified (reviewed in Gusterson and Stein 2012), this initial cell development step of the mammary cell lineages is not shown. Instead, production of MaSCs of the primary bud is depicted, as these cells have been partially immunohistochemically characterized in humans (re
2. Degredate the output species of the pathway: species_9925889: mammary stem cell => (nothing)
   rate = scale_parameter * k_output_species_9925889 * species_9925889
3. Create input species of the pathway: species_9925883: (nothing) => embryonic non-neural surface ectoderm cell
   rate = scale_parameter * k_input_species_9925883
4. Create input species of the pathway: species_189869: (nothing) => FGF10 [extracellular region]
   rate = scale_parameter * k_input_species_189869

Rules and equations
- d(get_time)/dt = 1
- d(avg_species_189869)/dt = (species_189869 - avg_species_189869) / (get_time + 1e-06)
- d(avg_species_9925883)/dt = (species_9925883 - avg_species_9925883) / (get_time + 1e-06)
- d(avg_species_9925889)/dt = (species_9925889 - avg_species_9925889) / (get_time + 1e-06)

Parameters
scale_parameter = 1; k_output_species_9925889 = 1; k_input_species_9925883 = 1e-07; k_input_species_189869 = 1e-07; k_forcat_reaction_9925817 = 1; k_activator_modifierspeciesreference_9925817_positiveregulator_189869 = 1; get_time (Auxiliary variable used in place of time due to naming restrictions) = 0